# Rectal Carcinoma
Organism: Homo sapiens
Source: DisGeNet, disease

Members (7):
1. APC, CDKN1B, EGFR, MCC, MUC2, NRAS, TYMS